cobaltous chloride (part 2 of 6)
Homo sapiens, Comparative Toxicogenomics Database, MeSH C018021

Cobaltous chloride affects the expression of mRNA:
- ANPEP, CACNG5, ESCO2 (PMID 20105288)
- MYC, SLC30A1 (PMID 17553155)
- ANG (PMID 26314263)
- SERPINF1 (PMID 26800359)

Cobaltous chloride affects the localization of protein:
- ARNT (PMID 25826687)
- CDKN1A (PMID 20974702)
- EPAS1 (PMID 21863063)
- HIF1A (PMID 19196431)

Cobaltous chloride results in increased cleavage of protein:
- CASP3, CASP7 (PMID 22172632)
- MCL1 (PMID 16374551)
- PARP1 (PMID 21882223)

Cobaltous chloride results in decreased activity of protein:
- TP53, TP63, TP73 (PMID 25446071)
- KDM4A (PMID 19376846)

Cobaltous chloride results in increased stability of protein:
- HIF1A, TP53 (PMID 30381462)
- EPAS1 (PMID 18515279)

Cobaltous chloride results in increased expression of protein modified form:
- ATF2 (PMID 29165873)
- RELA (PMID 20974702)

Cobaltous chloride results in decreased phosphorylation of protein:
- EIF4EBP1, RPS6 (PMID 24386346)

Cobaltous chloride results in increased degradation of protein:
- NFKBIA (PMID 19101624)
- OPTC (PMID 22534113)

Cobaltous chloride affects the expression of protein:
- EPO (PMID 15743794)

Cobaltous chloride results in decreased degradation of protein:
- HIF1A (PMID 19695866)

Cobaltous chloride affects the phosphorylation of protein:
- NOS3 (PMID 28624453)

Cobaltous chloride results in decreased expression of:
- PTGS2 (PMID 24337227)

Cobaltous chloride results in decreased expression of mRNA alternative form:
- SETD2 (PMID 36260529)

Cobaltous chloride affects the folding of protein:
- SNCA (PMID 11553618)

Interactions in context:
- cobaltous chloride promotes the reaction [HIF1A protein results in increased expression of ABCB1 mRNA] (PMID 19128456)
- HIPK2 protein inhibits the reaction [cobaltous chloride promotes the reaction [HIF1A protein results in increased expression of ABCB1 mRNA]] (PMID 19128456)
- zinc chloride inhibits the reaction [cobaltous chloride results in increased expression of ABCB1 mRNA] (PMID 19714248)
- zinc chloride inhibits the reaction [cobaltous chloride results in increased expression of ABCB6 mRNA] (PMID 22202117)
- [cadmium sulfate co-treated with cobaltous chloride co-treated with lead chloride] results in increased expression of ACSL4 mRNA (PMID 18654764)
- [cobaltous chloride co-treated with Cyclosporine] results in decreased expression of ACTA2 protein (PMID 22343435)
- [cadmium sulfate co-treated with cobaltous chloride co-treated with lead chloride] results in increased expression of ADK mRNA (PMID 18654764)
- cobaltous chloride inhibits the reaction [Valproic Acid inhibits the reaction [Colforsin results in increased expression of ADM mRNA]] (PMID 38296531)
- zinc chloride inhibits the reaction [cobaltous chloride results in increased expression of ADM mRNA] (PMID 22202117)
- cobaltous chloride promotes the reaction [[AHR protein binds to ARNT protein] which binds to CYP1A1 promoter] (PMID 17599377)
- [TP53 protein co-treated with cobaltous chloride] affects the localization of AIFM1 protein (PMID 21687937)
- zinc chloride inhibits the reaction [cobaltous chloride results in increased expression of AK4 mRNA] (PMID 22202117)
- [cadmium sulfate co-treated with cobaltous chloride co-treated with lead chloride] results in increased expression of AKR1B10 mRNA (PMID 18654764)
- [cadmium sulfate co-treated with cobaltous chloride co-treated with lead chloride] results in increased expression of AKR1C1 mRNA (PMID 18654764)
- [cadmium sulfate co-treated with cobaltous chloride co-treated with lead chloride] results in increased expression of AKR1C2 mRNA (PMID 18654764)
- AKT1 protein affects the reaction [cobaltous chloride results in increased secretion of CXCL8 protein] (PMID 17082639)
- [pralsetinib co-treated with cobaltous chloride] results in decreased phosphorylation of AKT1 protein (PMID 37301138)
- [pralsetinib co-treated with cobaltous chloride] results in decreased phosphorylation of AKT2 protein (PMID 37301138)
- [pralsetinib co-treated with cobaltous chloride] results in decreased phosphorylation of AKT3 protein (PMID 37301138)
- cobaltous chloride inhibits the reaction [Benzo(a)pyrene results in increased expression of ALDH3A1 mRNA] (PMID 14645679)
- L-4F peptide inhibits the reaction [cobaltous chloride results in increased expression of ALDOA mRNA] (PMID 22537771)
- zinc chloride inhibits the reaction [cobaltous chloride results in increased expression of ALDOA mRNA] (PMID 22202117)
- zinc chloride inhibits the reaction [cobaltous chloride results in increased expression of ALDOC mRNA] (PMID 22202117)
- cobaltous chloride affects the reaction [BMP2 protein results in increased expression of ALPL mRNA] (PMID 26054564)
- Indomethacin promotes the reaction [cobaltous chloride results in decreased expression of ALPL protein] (PMID 21882223)
- Sulindac promotes the reaction [cobaltous chloride results in decreased expression of ALPL protein] (PMID 21882223)
- zinc chloride inhibits the reaction [cobaltous chloride results in increased expression of ANG mRNA] (PMID 22202117)
- zinc chloride inhibits the reaction [cobaltous chloride results in increased expression of ANGPTL4 mRNA] (PMID 22202117)
- zinc chloride inhibits the reaction [cobaltous chloride results in increased expression of ANKRD37 mRNA] (PMID 22202117)
- zinc chloride inhibits the reaction [cobaltous chloride results in increased expression of ANKZF1 mRNA] (PMID 22202117)
- [cobaltous chloride results in increased activity of SRC protein] promotes the reaction [[[HIF1A protein binds to STAT3 protein modified form] which binds to VEGFA promoter] binds to [APEX1 protein binds to CREBBP promoter]] (PMID 15735682)
- calphostin C inhibits the reaction [cobaltous chloride results in increased expression of AQP1 protein] (PMID 22415096)
- Cycloheximide inhibits the reaction [cobaltous chloride results in increased expression of AQP1 mRNA] (PMID 22415096)
- Dactinomycin inhibits the reaction [cobaltous chloride results in increased expression of AQP1 mRNA] (PMID 22415096)
- SB 203580 inhibits the reaction [cobaltous chloride results in increased expression of AQP1 protein] (PMID 22415096)
- Verapamil inhibits the reaction [cobaltous chloride results in increased expression of AQP1 protein] (PMID 22415096)
- Emodin inhibits the reaction [cobaltous chloride results in increased expression of AR protein] (PMID 23212659)
- ARNT gene mutant form inhibits the reaction [cobaltous chloride results in increased expression of CA9 mRNA] (PMID 24299737)
- ARNT gene mutant form inhibits the reaction [cobaltous chloride results in increased expression of VEGFA mRNA] (PMID 24299737)
- ARNT protein promotes the reaction [cobaltous chloride deficiency results in increased expression of COL7A1 mRNA] (PMID 30381462)
- ARNT protein promotes the reaction [cobaltous chloride deficiency results in increased expression of LAMC2 mRNA] (PMID 30381462)
- Benzo(a)pyrene inhibits the reaction [cobaltous chloride promotes the reaction [HIF1A protein binds to ARNT protein]] (PMID 20228066)
- cobaltous chloride promotes the reaction [HIF1A protein binds to ARNT protein] (PMID 20228066)
- cobaltous chloride promotes the reaction [HIF1A protein binds to ARNT protein binds to EDN1 promoter] (PMID 10939628)
- cobaltous chloride promotes the reaction [TP53 protein mutant form binds to [HIF1A protein binds to ARNT protein]] (PMID 30381462)
- Genistein affects the reaction [cobaltous chloride promotes the reaction [HIF1A protein binds to ARNT protein binds to EDN1 promoter]] (PMID 10939628)
- andrographolide inhibits the reaction [cobaltous chloride results in increased expression of ATF2 protein modified form] (PMID 29165873)
- DUSP10 protein promotes the reaction [andrographolide inhibits the reaction [cobaltous chloride results in increased expression of ATF2 protein modified form]] (PMID 29165873)
- [cadmium sulfate co-treated with cobaltous chloride co-treated with lead chloride] affects the expression of ATF4 mRNA (PMID 18654764)
- [cobaltous chloride co-treated with TP53 gene mutant form] results in increased expression of ATG12 protein (PMID 23380477)
- cobaltous chloride promotes the reaction [Chromium Alloys results in increased expression of BAG1 mRNA] (PMID 25281833)
- cobaltous chloride inhibits the reaction [[Doxorubicin results in increased phosphorylation of and results in increased activity of TP53 protein] which results in increased expression of BAX mRNA] (PMID 19714248)
- [cobaltous chloride co-treated with TP53 gene mutant form] results in decreased expression of BBC3 protein (PMID 21687937)
- cobaltous chloride inhibits the reaction [[Doxorubicin results in increased phosphorylation of and results in increased activity of TP53 protein] which results in increased expression of BBC3 mRNA] (PMID 19714248)
- cobaltous chloride inhibits the reaction [Cyclosporine results in decreased expression of BCL2 protein] (PMID 22343435)
- cobaltous chloride promotes the reaction [HIF1A protein results in increased expression of BCL2 mRNA] (PMID 19128456)
- HIPK2 protein inhibits the reaction [cobaltous chloride promotes the reaction [HIF1A protein results in increased expression of BCL2 mRNA]] (PMID 19128456)
- zinc chloride inhibits the reaction [cobaltous chloride results in decreased expression of BCL2 mRNA] (PMID 17786326)
- zinc chloride inhibits the reaction [cobaltous chloride results in decreased expression of BCL2 protein] (PMID 17786326)
- zinc chloride inhibits the reaction [cobaltous chloride results in increased expression of BCL2 mRNA] (PMID 19714248)
- [cobaltous chloride co-treated with TP53 gene mutant form] results in increased expression of BECN1 protein (PMID 23380477)
- cobaltous chloride affects the reaction [BMP2 protein results in increased expression of BGLAP mRNA] (PMID 26054564)
- [cobaltous chloride co-treated with BMP2 protein] results in increased expression of BGLAP protein (PMID 26054564)
- [cadmium sulfate co-treated with cobaltous chloride co-treated with lead chloride] results in increased expression of BHLHE40 mRNA (PMID 18654764)
- zinc chloride inhibits the reaction [cobaltous chloride results in increased expression of BHLHE40 mRNA] (PMID 22202117)
- lysophosphatidylethanolamine analog inhibits the reaction [cobaltous chloride results in decreased expression of BIRC3 protein] (PMID 25125499)
- cobaltous chloride affects the reaction [BMP2 protein results in increased expression of IBSP mRNA] (PMID 26054564)
- cobaltous chloride affects the reaction [BMP2 protein results in increased expression of SPP1 mRNA] (PMID 26054564)
- cobaltous chloride inhibits the reaction [BMP6 protein results in increased expression of HAMP mRNA] (PMID 25633564)
- HIF1A mutant form inhibits the reaction [cobaltous chloride results in increased expression of BNIP3 mRNA] (PMID 25100165)
- peoniflorin inhibits the reaction [cobaltous chloride results in increased expression of BNIP3 mRNA] (PMID 22269387)
- tetraethylenepentamine inhibits the reaction [cobaltous chloride results in increased expression of BNIP3 mRNA] (PMID 25100165)
- zinc chloride inhibits the reaction [cobaltous chloride results in increased expression of BNIP3L mRNA] (PMID 22202117)
- zinc chloride inhibits the reaction [cobaltous chloride results in decreased expression of BOP1 mRNA] (PMID 22202117)
- 2-(2-amino-3-methoxyphenyl)-4H-1-benzopyran-4-one inhibits the reaction [cobaltous chloride results in increased expression of CA9 protein] (PMID 19808899)
- 2-(4-morpholinyl)-8-phenyl-4H-1-benzopyran-4-one inhibits the reaction [cobaltous chloride results in increased expression of CA9 protein] (PMID 19808899)
- Benzo(a)pyrene inhibits the reaction [cobaltous chloride results in increased expression of CA9 mRNA] (PMID 20228066)
- Benzo(a)pyrene inhibits the reaction [cobaltous chloride results in increased expression of CA9 protein] (PMID 20228066)
- PTEN protein promotes the reaction [2-(2-amino-3-methoxyphenyl)-4H-1-benzopyran-4-one inhibits the reaction [cobaltous chloride results in increased expression of CA9 protein]] (PMID 19808899)
- PTEN protein promotes the reaction [2-(4-morpholinyl)-8-phenyl-4H-1-benzopyran-4-one inhibits the reaction [cobaltous chloride results in increased expression of CA9 protein]] (PMID 19808899)
- triptolide inhibits the reaction [cobaltous chloride results in increased expression of CA9 protein] (PMID 24842335)
- zinc chloride inhibits the reaction [cobaltous chloride results in increased expression of CA9 mRNA] (PMID 22202117)
- cobaltous chloride results in increased cleavage of and results in increased activity of CASP1 protein (PMID 20974702)
- [3-methyladenine co-treated with cobaltous chloride co-treated with TP53 gene mutant form] results in increased activity of CASP3 protein (PMID 23380477)
- [bafilomycin A1 co-treated with cobaltous chloride co-treated with TP53 gene mutant form] results in increased activity of CASP3 protein (PMID 23380477)
- [cobaltous chloride affects the localization of CDKN1A protein] which results in increased expression of and results in increased stability of CASP3 protein (PMID 20974702)
- [cobaltous chloride co-treated with TP53 gene mutant form] results in increased activity of CASP3 protein (PMID 21687937)
- cobaltous chloride inhibits the reaction [Cyclosporine results in increased cleavage of and results in increased activity of CASP3 protein] (PMID 22343435)
- cobaltous chloride inhibits the reaction [Gentamicins results in increased cleavage of and results in increased activity of CASP3 protein] (PMID 23145036)
- cobaltous chloride promotes the reaction [nickel chloride results in increased cleavage of CASP3 protein] (PMID 22172632)
- cobaltous chloride results in increased expression of and results in increased activity of CASP3 protein (PMID 14741615)
- cobaltous chloride results in increased expression of and results in increased stability of CASP3 protein (PMID 20974702)
- ginsenoside Rg1 inhibits the reaction [cobaltous chloride results in increased activity of CASP3 protein] (PMID 24386346)
- lysophosphatidylethanolamine analog inhibits the reaction [cobaltous chloride results in increased activity of CASP3 protein] (PMID 25125499)
- nickel chloride promotes the reaction [cobaltous chloride results in increased cleavage of CASP3 protein] (PMID 22172632)
- TP53 protein promotes the reaction [cobaltous chloride results in increased activity of CASP3 protein] (PMID 21687937)
- cobaltous chloride promotes the reaction [nickel chloride results in increased cleavage of CASP7 protein] (PMID 22172632)
- nickel chloride promotes the reaction [cobaltous chloride results in increased cleavage of CASP7 protein] (PMID 22172632)
- cobaltous chloride inhibits the reaction [Gentamicins results in increased cleavage of CASP9 protein] (PMID 23145036)
- pifithrin inhibits the reaction [cobaltous chloride results in increased activity of CASP9 protein] (PMID 23380477)
- TP53 protein promotes the reaction [cobaltous chloride results in increased activity of CASP9 protein] (PMID 23380477)
- CCKBR protein promotes the reaction [cobaltous chloride results in increased expression of GAST mRNA] (PMID 22593272)
- cobaltous chloride results in increased expression of and results in increased secretion of CCL2 protein (PMID 23629852)
- cobaltous chloride promotes the reaction [HIF1A protein results in increased expression of CCN2 mRNA] (PMID 17034590)
- cobaltous chloride promotes the reaction [HIF1A protein results in increased expression of CCN2 protein] (PMID 17034590)
- cobaltous chloride promotes the reaction [TGFB1 protein results in increased expression of CCN2 mRNA] (PMID 17034590)
- [cadmium sulfate co-treated with cobaltous chloride co-treated with lead chloride] results in decreased expression of CCNA1 mRNA (PMID 18654764)
- zinc chloride inhibits the reaction [cobaltous chloride results in increased expression of CCNG2 mRNA] (PMID 22202117)
- CCS protein affects the reaction [cobaltous chloride results in increased expression of VEGFA mRNA] (PMID 22619252)
- triptolide inhibits the reaction [cobaltous chloride results in increased expression of CD24 protein] (PMID 24842335)
- cobaltous chloride promotes the reaction [HIF1A protein binds to CD36 promoter] (PMID 19640849)
- [EPAS1 protein results in increased susceptibility to cobaltous chloride] which results in increased expression of CD44 mRNA (PMID 25805230)
- [HIF1A protein results in increased susceptibility to cobaltous chloride] which results in increased expression of CD44 mRNA (PMID 25805230)
- triptolide inhibits the reaction [cobaltous chloride results in increased expression of CD44 protein] (PMID 24842335)
- SLC31A1 mutant form inhibits the reaction [cobaltous chloride results in decreased expression of CDH1 protein] (PMID 26174737)
- tetraethylenepentamine inhibits the reaction [cobaltous chloride results in decreased expression of CDH1 protein] (PMID 26174737)
- [cobaltous chloride co-treated with TP53 gene mutant form] results in increased expression of CDKN1A protein (PMID 21687937)
- lysophosphatidylethanolamine analog inhibits the reaction [cobaltous chloride results in decreased expression of CFLAR mRNA] (PMID 25125499)
- cobaltous chloride inhibits the reaction [Valproic Acid promotes the reaction [Colforsin results in increased expression of CGB3 mRNA]] (PMID 38296531)
- cobaltous chloride promotes the reaction [Benzo(a)pyrene results in increased phosphorylation of CHEK1 protein] (PMID 20228066)
- zinc chloride inhibits the reaction [cobaltous chloride results in increased expression of CITED2 mRNA] (PMID 22202117)
- cobaltous chloride promotes the reaction [HIF1A protein binds to COL13A1 gene] (PMID 30381462)
- cobaltous chloride promotes the reaction [SMARCA4 protein binds to COL13A1 gene] (PMID 30381462)
- cobaltous chloride promotes the reaction [TP53 protein mutant form binds to COL13A1 gene] (PMID 30381462)
- Acetylcysteine inhibits the reaction [cobaltous chloride results in decreased expression of COL18A1 mRNA] (PMID 13679210)
- Acetylcysteine inhibits the reaction [cobaltous chloride results in decreased expression of COL18A1 protein] (PMID 13679210)
- [cobaltous chloride results in increased chemical synthesis of Reactive Oxygen Species] which results in decreased expression of COL18A1 mRNA (PMID 13679210)
- Wortmannin inhibits the reaction [cobaltous chloride results in decreased expression of COL18A1 mRNA] (PMID 13679210)
- Wortmannin inhibits the reaction [cobaltous chloride results in decreased expression of COL18A1 protein] (PMID 13679210)
- cobaltous chloride promotes the reaction [HIF1A protein binds to COL7A1 gene] (PMID 30381462)
- cobaltous chloride promotes the reaction [SMARCA4 protein binds to COL7A1 gene] (PMID 30381462)
- cobaltous chloride promotes the reaction [[SMARCA4 protein binds to SMARCA2 protein] which binds to COL7A1 gene] (PMID 30381462)
- cobaltous chloride promotes the reaction [TP53 protein mutant form binds to COL7A1 gene] (PMID 30381462)
- HIF1A protein promotes the reaction [cobaltous chloride promotes the reaction [TP53 protein mutant form binds to COL7A1 gene]] (PMID 30381462)
- [cadmium sulfate co-treated with cobaltous chloride co-treated with lead chloride] affects the expression of CREB1 mRNA (PMID 18654764)
- cobaltous chloride promotes the reaction [Valproic Acid promotes the reaction [Colforsin results in decreased expression of CSH1 mRNA]] (PMID 38296531)
- zinc chloride inhibits the reaction [cobaltous chloride results in increased expression of CSRP2 mRNA] (PMID 22202117)
- 3-methyladenine inhibits the reaction [[cobaltous chloride co-treated with TP53 gene mutant form] results in increased activity of CTSB protein] (PMID 23380477)
- bafilomycin A1 inhibits the reaction [[cobaltous chloride co-treated with TP53 gene mutant form] results in increased activity of CTSB protein] (PMID 23380477)
- [cobaltous chloride co-treated with TP53 gene mutant form] results in increased activity of CTSB protein (PMID 21687937, 23380477)
- ethyl 6-(N-(2-chloro-4-fluorophenyl)sulfamoyl)cyclohex-1-ene-1-carboxylate inhibits the reaction [cobaltous chloride results in increased secretion of CXCL10 protein] (PMID 25183586)
- 2-(4-morpholinyl)-8-phenyl-4H-1-benzopyran-4-one inhibits the reaction [cobaltous chloride results in increased expression of CXCL8 mRNA] (PMID 17082639)
- 2-(4-morpholinyl)-8-phenyl-4H-1-benzopyran-4-one inhibits the reaction [cobaltous chloride results in increased secretion of CXCL8 protein] (PMID 17082639)
- Acetylcysteine inhibits the reaction [cobaltous chloride results in increased secretion of CXCL8 protein] (PMID 21533553, 21779360)
- [cobaltous chloride co-treated with lipopolysaccharide, E. coli O26-B6] results in decreased expression of CXCL8 mRNA (PMID 29594315)
- cobaltous chloride promotes the reaction [HIF1A protein binds to CXCL8 promoter] (PMID 17082639)
- cobaltous chloride results in increased expression of and results in increased secretion of CXCL8 protein (PMID 17082639, 23629852)
- ethyl 6-(N-(2-chloro-4-fluorophenyl)sulfamoyl)cyclohex-1-ene-1-carboxylate inhibits the reaction [cobaltous chloride results in increased expression of CXCL8 mRNA] (PMID 25183586)
- ethyl 6-(N-(2-chloro-4-fluorophenyl)sulfamoyl)cyclohex-1-ene-1-carboxylate inhibits the reaction [cobaltous chloride results in increased secretion of CXCL8 protein] (PMID 25183586)
- N-(2-cyclohexyloxy-4-nitrophenyl)methanesulfonamide inhibits the reaction [cobaltous chloride results in increased secretion of CXCL8 protein] (PMID 21779360)
- [N-(2-cyclohexyloxy-4-nitrophenyl)methanesulfonamide results in decreased activity of PTGS2 protein] inhibits the reaction [cobaltous chloride results in increased secretion of CXCL8 protein] (PMID 21533553)
- pyrrolidine dithiocarbamic acid inhibits the reaction [cobaltous chloride results in increased secretion of CXCL8 protein] (PMID 21779360)
- RELA protein promotes the reaction [cobaltous chloride results in increased secretion of CXCL8 protein] (PMID 21533553)
- SB 203580 inhibits the reaction [cobaltous chloride results in increased expression of CXCL8 mRNA] (PMID 17082639)
- SB 203580 inhibits the reaction [cobaltous chloride results in increased secretion of CXCL8 protein] (PMID 17082639)
- sodium bisulfide inhibits the reaction [cobaltous chloride results in increased secretion of CXCL8 protein] (PMID 21779360)
- TLR4 protein affects the reaction [cobaltous chloride results in increased secretion of CXCL8 protein] (PMID 23692033)
- Resveratrol inhibits the reaction [cobaltous chloride results in increased expression of CXCR4 protein] (PMID 25815440)
- cobaltous chloride inhibits the reaction [Benzo(a)pyrene results in increased expression of CYP1A1 mRNA] (PMID 20228066)
- cobaltous chloride inhibits the reaction [Tetrachlorodibenzodioxin results in increased activity of CYP1A1 protein] (PMID 17599377)
- cobaltous chloride inhibits the reaction [Benzo(a)pyrene results in increased expression of CYP1B1 mRNA] (PMID 20228066)
- 2-(4-morpholinyl)-8-phenyl-4H-1-benzopyran-4-one inhibits the reaction [cobaltous chloride results in increased expression of DDIT4 mRNA] (PMID 17307335)
- 2-(4-morpholinyl)-8-phenyl-4H-1-benzopyran-4-one inhibits the reaction [cobaltous chloride results in increased expression of DDIT4 protein] (PMID 17307335)
- HIF1A protein affects the reaction [cobaltous chloride results in increased expression of DDIT4 mRNA] (PMID 17307335)
- HIF1A protein promotes the reaction [SP1 protein promotes the reaction [cobaltous chloride results in increased expression of DDIT4]] (PMID 17307335)
- [Plicamycin results in decreased activity of SP1 protein] inhibits the reaction [cobaltous chloride results in increased expression of DDIT4 mRNA] (PMID 17307335)
- [Plicamycin results in decreased activity of SP1 protein] inhibits the reaction [cobaltous chloride results in increased expression of DDIT4 protein] (PMID 17307335)
- SP1 protein promotes the reaction [cobaltous chloride results in increased expression of DDIT4 mRNA] (PMID 17307335)
- zinc chloride inhibits the reaction [cobaltous chloride results in decreased expression of DDX21 mRNA] (PMID 22202117)
- EZH2 mRNA promotes the reaction [cobaltous chloride deficiency results in decreased expression of DICER1 mRNA] (PMID 25351418)
- DUSP10 protein promotes the reaction [andrographolide inhibits the reaction [cobaltous chloride results in increased expression of HIF1A mRNA]] (PMID 29165873)
- 8-bromocyclic GMP inhibits the reaction [cobaltous chloride results in increased expression of EDN1 mRNA] (PMID 29165873)
- 8-bromocyclic GMP inhibits the reaction [cobaltous chloride results in increased expression of EDN1 protein] (PMID 29165873)
- andrographolide inhibits the reaction [cobaltous chloride results in increased expression of EDN1 mRNA] (PMID 27297870, 29165873)
- andrographolide inhibits the reaction [cobaltous chloride results in increased expression of EDN1 protein] (PMID 29165873)
- Bilirubin inhibits the reaction [cobaltous chloride results in increased expression of EDN1 mRNA] (PMID 27297870)
- Bilirubin inhibits the reaction [cobaltous chloride results in increased secretion of EDN1 protein] (PMID 27297870)
- Genistein inhibits the reaction [cobaltous chloride results in increased expression of EDN1 mRNA] (PMID 10939628)
- SB 203580 inhibits the reaction [cobaltous chloride results in increased secretion of EDN1 protein] (PMID 27297870)
- tricarbonyldichlororuthenium (II) dimer inhibits the reaction [cobaltous chloride results in increased expression of EDN1 mRNA] (PMID 27297870, 29165873)
- tricarbonyldichlororuthenium (II) dimer inhibits the reaction [cobaltous chloride results in increased expression of EDN1 protein] (PMID 29165873)
- tricarbonyldichlororuthenium (II) dimer inhibits the reaction [cobaltous chloride results in increased secretion of EDN1 protein] (PMID 27297870)
- Vanadates inhibits the reaction [andrographolide inhibits the reaction [cobaltous chloride results in increased expression of EDN1 mRNA]] (PMID 29165873)
- Vanadates inhibits the reaction [andrographolide inhibits the reaction [cobaltous chloride results in increased expression of EDN1 protein]] (PMID 29165873)
- [cadmium sulfate co-treated with cobaltous chloride co-treated with lead chloride] results in increased expression of EEA1 mRNA (PMID 18654764)
- zinc chloride inhibits the reaction [cobaltous chloride results in increased expression of EGLN1 mRNA] (PMID 22202117)
- [cadmium sulfate co-treated with cobaltous chloride co-treated with lead chloride] affects the expression of ELK1 mRNA (PMID 18654764)
- zinc chloride inhibits the reaction [cobaltous chloride results in increased expression of ENO2 mRNA] (PMID 22202117)
- [cobaltous chloride co-treated with Glucose] promotes the reaction [HIF1A protein binds to EP300 protein] (PMID 25192544)
- scutellarin inhibits the reaction [[cobaltous chloride co-treated with Glucose] promotes the reaction [HIF1A protein binds to EP300 protein]] (PMID 25192544)
- 2-(2-amino-3-methoxyphenyl)-4H-1-benzopyran-4-one inhibits the reaction [cobaltous chloride results in increased expression of EPAS1 protein] (PMID 23958427)
- 2-(4-morpholinyl)-8-phenyl-4H-1-benzopyran-4-one inhibits the reaction [cobaltous chloride results in increased expression of EPAS1 protein] (PMID 23958427)
- 6-hydroxy-2,5,7,8-tetramethylchroman-2-carboxylic acid inhibits the reaction [cobaltous chloride results in increased expression of EPAS1 protein] (PMID 23958427)
- 6-O-carboxypropyl-alpha-tocotrienol inhibits the reaction [cobaltous chloride results in increased expression of EPAS1 protein] (PMID 24790010)
- Acetylcysteine inhibits the reaction [cobaltous chloride results in increased expression of EPAS1 protein] (PMID 23958427)
- cobaltous chloride results in increased expression of and affects the localization of EPAS1 protein (PMID 23958427)
- [cobaltous chloride results in increased expression of EPAS1 protein] affects the reaction [EPAS1 protein binds to USF2 protein] (PMID 23958427)
